Carbohydrate sulfotransferase 15 (gene CHST15, UniProt Q7LFX5, HMDBP07252, locus 10q26); also called B-cell RAG-associated gene protein, GalNAc4S-6ST, N-acetylgalactosamine 4-sulfate 6-O-sulfotransferase, hBRAG

Organism: Homo sapiens
Type: enzyme
EC: 2.8.2.33
Location: Golgi apparatus membrane; Single-pass type II membrane protein (Probable)
General function: Involved in sulfotransferase activity
Specific function: Sulfotransferase that transfers sulfate from 3'-phosphoadenosine 5'-phosphosulfate (PAPS) to the C-6 hydroxyl group of the GalNAc 4-sulfate residue of chondroitin sulfate A and forms chondroitin sulfate E containing GlcA-GalNAc(4,6-SO(4)) repeating units. It also transfers sulfate to a unique non-reducing terminal sequence, GalNAc(4SO4)-GlcA(2SO4)-GalNAc(6SO4), to yield a highly sulfated structure similar to the structure found in thrombomodulin chondroitin sulfate. May also act as a B-cell receptor involved in BCR ligation-mediated early activation that mediate regulatory signals key to B-cell development and/or regulation of B-cell-specific RAG expression; however such results are unclear in vivo.
Domains: Sulfotransfer_1 (PF00685)

Reactions
3-phospho-5-adenylyl sulfate + [dermatan]-4-O-sulfo-N-acetylgalactosamine = Adenosine 3',5'-diphosphate + [dermatan]-4,6-di-O-sulfo-N-acetyl-D-galactosamine (experimental data)
3-phospho-5-adenylyl sulfate + [chondroitin]-4-O-sulfo-N-acetylgalactosamine = Adenosine 3',5'-diphosphate + [chondroitin]-4,6-di-O-sulfo-N-acetyl-D-galactosamine (experimental data)

Associated metabolites
Chondroitin 4-sulfate; Adenosine 3',5'-diphosphate; Phosphoadenosine phosphosulfate; Chondroitin; Dermatan sulfate

Pathways
Glycosaminoglycan biosynthesis - chondroitin sulfate / dermatan sulfate (map00532)

Gene Ontology
Biological process: hexose biosynthetic process; chondroitin sulfate biosynthetic process
Cellular component: integral to membrane; Golgi membrane
Function: catalytic activity; transferase activity; transferase activity, transferring sulfur-containing groups; sulfotransferase activity
Molecular function: 3'-phosphoadenosine 5'-phosphosulfate binding; N-acetylgalactosamine 4-sulfate 6-O-sulfotransferase activity

References
PMID 15489334, PMID 15164054, PMID 17974005, PMID 9628581, PMID 9754571, PMID 11032940, PMID 11572857, PMID 10749872, PMID 12874280, PMID 16024005